Curated chemical-gene interactions, Comparative Toxicogenomics Database
Organism: Danio rerio

Interactions in context:
- the compound inhibits the reaction [Rotenone results in increased expression of ABCB11B protein] (PMID 35218269)
- the compound inhibits the reaction [Rotenone results in decreased expression of ACOT13 protein] (PMID 35218269)
- the compound inhibits the reaction [Rotenone results in increased expression of ADH8B protein] (PMID 35218269)
- the compound inhibits the reaction [Rotenone results in increased expression of ALDH18A1 protein] (PMID 35218269)
- the compound inhibits the reaction [Rotenone results in increased expression of ALOX5B.3 protein] (PMID 35218269)
- the compound inhibits the reaction [Rotenone results in increased expression of ANXA11B protein] (PMID 35218269)
- the compound inhibits the reaction [Rotenone results in increased expression of AP1G1 protein] (PMID 35218269)
- the compound inhibits the reaction [Rotenone results in decreased expression of APOOA protein] (PMID 35218269)
- the compound inhibits the reaction [Rotenone results in increased expression of APRT protein] (PMID 35218269)
- the compound inhibits the reaction [Rotenone results in increased expression of ARL6IP1 protein] (PMID 35218269)
- the compound inhibits the reaction [Rotenone results in decreased expression of ASS1 protein] (PMID 35218269)
- the compound inhibits the reaction [Rotenone results in increased expression of ATIC protein] (PMID 35218269)
- the compound inhibits the reaction [Rotenone results in decreased expression of ATP1A1B protein] (PMID 35218269)
- the compound inhibits the reaction [Rotenone results in decreased expression of ATP1A3B protein] (PMID 35218269)
- the compound inhibits the reaction [Rotenone results in decreased expression of ATP2A1 protein] (PMID 35218269)
- the compound inhibits the reaction [Rotenone results in decreased expression of BCAT2 protein] (PMID 35218269)
- the compound inhibits the reaction [Rotenone results in decreased expression of BCKDHA protein] (PMID 35218269)
- the compound inhibits the reaction [Rotenone results in decreased expression of BFSP2 protein] (PMID 35218269)
- the compound inhibits the reaction [Rotenone results in decreased expression of BIN1B protein] (PMID 35218269)
- the compound inhibits the reaction [Rotenone results in increased expression of BTF3 protein] (PMID 35218269)
- the compound inhibits the reaction [Rotenone results in increased expression of C3A.4 protein] (PMID 35218269)
- the compound inhibits the reaction [Rotenone results in decreased expression of C8B protein] (PMID 35218269)
- the compound inhibits the reaction [Rotenone results in decreased expression of CALB2B protein] (PMID 35218269)
- the compound inhibits the reaction [Rotenone results in increased expression of CALR3A protein] (PMID 35218269)
- the compound inhibits the reaction [Rotenone results in decreased expression of CAMK2A protein] (PMID 35218269)
- the compound inhibits the reaction [Rotenone results in decreased expression of CAPZA1B protein] (PMID 35218269)
- the compound inhibits the reaction [Rotenone results in decreased expression of CASQ1B protein] (PMID 35218269)
- the compound inhibits the reaction [Rotenone results in decreased expression of CAST protein] (PMID 35218269)
- the compound inhibits the reaction [Rotenone results in decreased activity of CAT protein] (PMID 35218269)
- the compound inhibits the reaction [Rotenone results in decreased expression of CAV1 protein] (PMID 35218269)
- the compound inhibits the reaction [Rotenone results in decreased expression of CBR1 protein] (PMID 35218269)
- the compound inhibits the reaction [Rotenone results in decreased expression of CD59 protein] (PMID 35218269)
- the compound inhibits the reaction [Rotenone results in decreased expression of CLDNK protein] (PMID 35218269)
- the compound inhibits the reaction [Rotenone results in decreased expression of CMBL protein] (PMID 35218269)
- the compound inhibits the reaction [Rotenone results in decreased expression of CNRIP1A protein] (PMID 35218269)
- the compound inhibits the reaction [Rotenone results in decreased expression of COL18A1B protein] (PMID 35218269)
- the compound inhibits the reaction [Rotenone results in decreased expression of COL28A1B protein] (PMID 35218269)
- the compound inhibits the reaction [Rotenone results in increased expression of COMTA protein] (PMID 35218269)
- the compound inhibits the reaction [Rotenone results in decreased expression of COX4I1 protein] (PMID 35218269)
- the compound inhibits the reaction [Rotenone results in decreased expression of COX6C protein] (PMID 35218269)
- the compound inhibits the reaction [Rotenone results in increased expression of CPA1 protein] (PMID 35218269)
- the compound inhibits the reaction [Rotenone results in decreased expression of CPLX2 protein] (PMID 35218269)
- the compound inhibits the reaction [Rotenone results in increased expression of CPOX protein] (PMID 35218269)
- the compound inhibits the reaction [Rotenone results in decreased expression of CPT1AB protein] (PMID 35218269)
- the compound inhibits the reaction [Rotenone results in increased expression of CRP protein] (PMID 35218269)
- the compound inhibits the reaction [Rotenone results in decreased expression of CRYAA protein] (PMID 35218269)
- the compound inhibits the reaction [Rotenone results in decreased expression of CRYBB1L1 protein] (PMID 35218269)
- the compound inhibits the reaction [Rotenone results in decreased expression of CRYGM2A protein] (PMID 35218269)
- the compound inhibits the reaction [Rotenone results in decreased expression of CRYGM2B protein] (PMID 35218269)
- the compound inhibits the reaction [Rotenone results in decreased expression of CRYGM4 protein] (PMID 35218269)
- the compound inhibits the reaction [Rotenone results in decreased expression of CRYGM6 protein] (PMID 35218269)
- the compound inhibits the reaction [Rotenone results in decreased expression of CRYGM7 protein] (PMID 35218269)
- the compound inhibits the reaction [Rotenone results in increased expression of CRYZ protein] (PMID 35218269)
- the compound inhibits the reaction [Rotenone results in decreased expression of CST14B.2 protein] (PMID 35218269)
- the compound inhibits the reaction [Rotenone results in increased expression of DDX1 protein] (PMID 35218269)
- the compound inhibits the reaction [Rotenone results in increased expression of DDX3XA protein] (PMID 35218269)
- the compound inhibits the reaction [Rotenone results in increased expression of DDX4 protein] (PMID 35218269)
- the compound inhibits the reaction [Rotenone results in increased expression of DDX6 protein] (PMID 35218269)
- the compound inhibits the reaction [Rotenone results in decreased expression of DLAT protein] (PMID 35218269)
- the compound inhibits the reaction [Rotenone results in decreased expression of DLST protein] (PMID 35218269)
- the compound inhibits the reaction [Rotenone results in decreased expression of DNM1A protein] (PMID 35218269)
- the compound inhibits the reaction [Rotenone results in decreased expression of DPYSL3 protein] (PMID 35218269)
- the compound inhibits the reaction [Rotenone results in decreased expression of DPYSL5A protein] (PMID 35218269)
- the compound inhibits the reaction [Rotenone results in decreased expression of DPYSL5B protein] (PMID 35218269)
- the compound inhibits the reaction [Rotenone results in decreased expression of ECH1 protein] (PMID 35218269)
- the compound inhibits the reaction [Rotenone results in increased expression of EIF3C protein] (PMID 35218269)
- the compound inhibits the reaction [Rotenone results in increased expression of EIF4G1A protein] (PMID 35218269)
- the compound inhibits the reaction [Rotenone results in increased expression of ELAVL2 protein] (PMID 35218269)
- the compound inhibits the reaction [Rotenone results in decreased expression of ENO2 protein] (PMID 35218269)
- the compound inhibits the reaction [Rotenone results in decreased expression of ES1 protein] (PMID 35218269)
- the compound inhibits the reaction [Rotenone results in decreased expression of EZRA protein] (PMID 35218269)
- the compound inhibits the reaction [Rotenone results in increased expression of FABP4A protein] (PMID 35218269)
- the compound inhibits the reaction [Rotenone results in decreased expression of FABP7A protein] (PMID 35218269)
- the compound inhibits the reaction [Rotenone results in decreased expression of FAHD2A protein] (PMID 35218269)
- the compound inhibits the reaction [Rotenone results in increased expression of FBL protein] (PMID 35218269)
- the compound inhibits the reaction [Rotenone results in decreased expression of FBXO2 protein] (PMID 35218269)
- the compound inhibits the reaction [Rotenone results in decreased expression of FHL1A protein] (PMID 35218269)
- the compound inhibits the reaction [Rotenone results in increased expression of FKBP2 protein] (PMID 35218269)
- the compound inhibits the reaction [Rotenone results in decreased expression of FTH1B protein] (PMID 35218269)
- the compound inhibits the reaction [Rotenone results in increased expression of GABRP protein] (PMID 35218269)
- the compound inhibits the reaction [Rotenone results in decreased expression of GDA protein] (PMID 35218269)
- the compound inhibits the reaction [Rotenone results in decreased expression of GDI1 protein] (PMID 35218269)
- the compound inhibits the reaction [Rotenone results in decreased expression of GFAP protein] (PMID 35218269)
- the compound inhibits the reaction [Rotenone results in increased expression of GFPT1 protein] (PMID 35218269)
- the compound inhibits the reaction [Rotenone results in decreased expression of GLRX3 protein] (PMID 35218269)
- the compound inhibits the reaction [Rotenone results in decreased expression of GLULA protein] (PMID 35218269)
- the compound inhibits the reaction [Rotenone results in decreased expression of GNAO1A protein] (PMID 35218269)
- the compound inhibits the reaction [Rotenone results in decreased expression of GNAT1 protein] (PMID 35218269)
- the compound inhibits the reaction [Rotenone results in decreased expression of GNB1 protein] (PMID 35218269)
- the compound inhibits the reaction [Rotenone results in decreased expression of GNGT1 protein] (PMID 35218269)
- the compound inhibits the reaction [Rotenone results in decreased expression of GNGT2B protein] (PMID 35218269)
- the compound inhibits the reaction [Rotenone results in decreased expression of GSDMEB protein] (PMID 35218269)
- the compound inhibits the reaction [Rotenone results in decreased expression of GSTA.1 protein] (PMID 35218269)
- the compound inhibits the reaction [Rotenone results in decreased expression of GSTK4 protein] (PMID 35218269)
- the compound inhibits the reaction [Rotenone results in increased expression of GSTM.1 protein] (PMID 35218269)
- the compound inhibits the reaction [Rotenone results in increased expression of GSTM.2 protein] (PMID 35218269)
- the compound inhibits the reaction [Rotenone results in decreased expression of GSTZ1 protein] (PMID 35218269)
- the compound inhibits the reaction [Rotenone results in increased expression of GYG1A protein] (PMID 35218269)
- the compound inhibits the reaction [Rotenone results in decreased expression of HDLBPB protein] (PMID 35218269)
- the compound inhibits the reaction [Rotenone results in decreased expression of HHATLB protein] (PMID 35218269)
- the compound inhibits the reaction [Rotenone results in increased expression of HMBSA protein] (PMID 35218269)
- the compound inhibits the reaction [Rotenone results in increased expression of HPRT1L protein] (PMID 35218269)
- the compound inhibits the reaction [Rotenone results in decreased expression of IMPA2 protein] (PMID 35218269)
- the compound inhibits the reaction [Rotenone results in decreased expression of JAC6 protein] (PMID 35218269)
- the compound inhibits the reaction [Rotenone results in increased expression of KNG1 protein] (PMID 35218269)
- the compound inhibits the reaction [Rotenone results in increased expression of KPNB3 protein] (PMID 35218269)
- the compound inhibits the reaction [Rotenone results in decreased expression of LAMA2 protein] (PMID 35218269)
- the compound inhibits the reaction [Rotenone results in decreased expression of LAMA4 protein] (PMID 35218269)
- the compound inhibits the reaction [Rotenone results in decreased expression of LAMB1B protein] (PMID 35218269)
- the compound inhibits the reaction [Rotenone results in decreased expression of LAMC1 protein] (PMID 35218269)
- the compound inhibits the reaction [Rotenone results in increased expression of LMAN1 protein] (PMID 35218269)
- the compound inhibits the reaction [Rotenone results in increased expression of LSM14B protein] (PMID 35218269)
- the compound inhibits the reaction [Rotenone results in increased expression of LSM4 protein] (PMID 35218269)
- the compound inhibits the reaction [Rotenone results in increased expression of LSM7 protein] (PMID 35218269)
- the compound inhibits the reaction [Rotenone results in decreased expression of MATN4 protein] (PMID 35218269)
- the compound inhibits the reaction [Rotenone results in decreased expression of MBPA protein] (PMID 35218269)
- the compound inhibits the reaction [Rotenone results in decreased expression of MBPB protein] (PMID 35218269)
- the compound inhibits the reaction [Rotenone results in increased expression of MDH1AB protein] (PMID 35218269)
- the compound inhibits the reaction [Rotenone results in decreased expression of MYBPC2B protein] (PMID 35218269)
- the compound inhibits the reaction [Rotenone results in decreased expression of MYBPHA protein] (PMID 35218269)
- the compound inhibits the reaction [Rotenone results in decreased expression of MYOM1B protein] (PMID 35218269)
- the compound inhibits the reaction [Rotenone results in decreased expression of MYOZ1B protein] (PMID 35218269)
- the compound inhibits the reaction [Rotenone results in decreased expression of MYOZ2A protein] (PMID 35218269)
- the compound inhibits the reaction [Rotenone results in decreased expression of MYOZ2B protein] (PMID 35218269)
- the compound inhibits the reaction [Rotenone results in decreased expression of NDRG3B protein] (PMID 35218269)
- the compound inhibits the reaction [Rotenone results in increased expression of NDUFA10 protein] (PMID 35218269)
- the compound inhibits the reaction [Rotenone results in increased expression of NDUFA12 protein] (PMID 35218269)
- the compound inhibits the reaction [Rotenone results in increased expression of NDUFA13 protein] (PMID 35218269)
- the compound inhibits the reaction [Rotenone results in increased expression of NDUFA2 protein] (PMID 35218269)
- the compound inhibits the reaction [Rotenone results in increased expression of NDUFA6 protein] (PMID 35218269)
- the compound inhibits the reaction [Rotenone results in increased expression of NDUFA9A protein] (PMID 35218269)
- the compound inhibits the reaction [Rotenone results in increased expression of NDUFB10 protein] (PMID 35218269)
- the compound inhibits the reaction [Rotenone results in increased expression of NDUFS1 protein] (PMID 35218269)
- the compound inhibits the reaction [Rotenone results in increased expression of NDUFV1 protein] (PMID 35218269)
- the compound inhibits the reaction [Rotenone results in increased expression of NDUFV2 protein] (PMID 35218269)
- the compound inhibits the reaction [Rotenone results in decreased expression of NEB protein] (PMID 35218269)
- the compound inhibits the reaction [Rotenone results in decreased expression of NEFLA protein] (PMID 35218269)
- the compound inhibits the reaction [Rotenone results in decreased expression of NEFLB protein] (PMID 35218269)
- the compound inhibits the reaction [Rotenone results in decreased expression of NEFMA protein] (PMID 35218269)
- the compound inhibits the reaction [Rotenone results in decreased expression of NID1A protein] (PMID 35218269)
- the compound inhibits the reaction [Rotenone results in increased expression of NME2B.1 protein] (PMID 35218269)
- the compound inhibits the reaction [Rotenone results in increased expression of NOLC1 protein] (PMID 35218269)
- the compound inhibits the reaction [Rotenone results in increased expression of NPM1A protein] (PMID 35218269)
- the compound inhibits the reaction [Rotenone results in decreased expression of NSFA protein] (PMID 35218269)
- the compound inhibits the reaction [Rotenone results in increased expression of NSFA protein] (PMID 35218269)
- the compound inhibits the reaction [Rotenone results in decreased expression of OAT protein] (PMID 35218269)
- the compound inhibits the reaction [Rotenone results in decreased expression of OGNB protein] (PMID 35218269)
- the compound inhibits the reaction [Rotenone results in increased expression of PABPC1L protein] (PMID 35218269)
- the compound inhibits the reaction [Rotenone results in increased expression of PCBP2 protein] (PMID 35218269)
- the compound inhibits the reaction [Rotenone results in increased expression of PDCD4A protein] (PMID 35218269)
- the compound inhibits the reaction [Rotenone results in increased expression of PDIA2 protein] (PMID 35218269)
- the compound inhibits the reaction [Rotenone results in decreased expression of PDLIM5A protein] (PMID 35218269)
- the compound inhibits the reaction [Rotenone results in increased expression of PHEX protein] (PMID 35218269)
- the compound inhibits the reaction [Rotenone results in increased expression of PON3.1 protein] (PMID 35218269)
- the compound inhibits the reaction [Rotenone results in increased expression of PORB protein] (PMID 35218269)
- the compound inhibits the reaction [Rotenone results in increased expression of PPIB protein] (PMID 35218269)
- the compound inhibits the reaction [Rotenone results in increased expression of PRDX4 protein] (PMID 35218269)
- the compound inhibits the reaction [Rotenone results in decreased expression of PRPH protein] (PMID 35218269)
- the compound inhibits the reaction [Rotenone results in increased expression of PRPS1A protein] (PMID 35218269)
- the compound inhibits the reaction [Rotenone results in increased expression of PRSS1 protein] (PMID 35218269)
- the compound inhibits the reaction [Rotenone results in increased expression of PRSS59.1 protein] (PMID 35218269)
- the compound inhibits the reaction [Rotenone results in increased expression of PSMD8 protein] (PMID 35218269)
- the compound inhibits the reaction [Rotenone results in decreased expression of PVALB4 protein] (PMID 35218269)
- the compound inhibits the reaction [Rotenone results in decreased expression of RAB41 protein] (PMID 35218269)
- the compound inhibits the reaction [Rotenone results in increased expression of RBP2A protein] (PMID 35218269)
- the compound inhibits the reaction [Rotenone results in increased expression of RBP4 protein] (PMID 35218269)
- the compound inhibits the reaction [Rotenone results in increased expression of RCN3 protein] (PMID 35218269)
- the compound inhibits the reaction [Rotenone results in increased expression of RETSAT protein] (PMID 35218269)
- the compound inhibits the reaction [Rotenone results in decreased expression of RPE65A protein] (PMID 35218269)
- the compound inhibits the reaction [Rotenone results in increased expression of RPL10A protein] (PMID 35218269)
- the compound inhibits the reaction [Rotenone results in increased expression of RPL11 protein] (PMID 35218269)
- the compound inhibits the reaction [Rotenone results in increased expression of RPL13A protein] (PMID 35218269)
- the compound inhibits the reaction [Rotenone results in increased expression of RPL15 protein] (PMID 35218269)
- the compound inhibits the reaction [Rotenone results in increased expression of RPL18A protein] (PMID 35218269)
- the compound inhibits the reaction [Rotenone results in increased expression of RPL19 protein] (PMID 35218269)
- the compound inhibits the reaction [Rotenone results in increased expression of RPL27 protein] (PMID 35218269)
- the compound inhibits the reaction [Rotenone results in increased expression of RPL7 protein] (PMID 35218269)
- the compound inhibits the reaction [Rotenone results in increased expression of RPLP2B protein] (PMID 35218269)
- the compound inhibits the reaction [Rotenone results in increased expression of RPN1 protein] (PMID 35218269)
- the compound inhibits the reaction [Rotenone results in increased expression of RPS15A protein] (PMID 35218269)
- the compound inhibits the reaction [Rotenone results in increased expression of RPS16 protein] (PMID 35218269)
- the compound inhibits the reaction [Rotenone results in increased expression of RTCB protein] (PMID 35218269)
- the compound inhibits the reaction [Rotenone results in decreased expression of SAGB protein] (PMID 35218269)
- the compound inhibits the reaction [Rotenone results in decreased expression of SERPINA1 protein] (PMID 35218269)
- the compound inhibits the reaction [Rotenone results in decreased expression of SERPINA7 protein] (PMID 35218269)
- the compound inhibits the reaction [Rotenone results in increased expression of SHMT1 protein] (PMID 35218269)
- the compound inhibits the reaction [Rotenone results in decreased expression of SLC3A2A protein] (PMID 35218269)
- the compound inhibits the reaction [Rotenone results in decreased expression of SMPX protein] (PMID 35218269)
- the compound inhibits the reaction [Rotenone results in increased expression of SMX5 protein] (PMID 35218269)
- the compound inhibits the reaction [Rotenone results in decreased expression of SNAP91B protein] (PMID 35218269)
- the compound inhibits the reaction [Rotenone results in decreased expression of SNAPC4 protein] (PMID 35218269)
- the compound inhibits the reaction [Rotenone results in increased expression of SNRNP70 protein] (PMID 35218269)
- the compound inhibits the reaction [Rotenone results in decreased expression of SUCLA2 protein] (PMID 35218269)
- the compound inhibits the reaction [Rotenone results in increased expression of SULT3ST1 protein] (PMID 35218269)
- the compound inhibits the reaction [Rotenone results in decreased expression of SYN1 protein] (PMID 35218269)
- the compound inhibits the reaction [Rotenone results in decreased expression of SYPA protein] (PMID 35218269)
- the compound inhibits the reaction [Rotenone results in increased expression of TFR1A protein] (PMID 35218269)
- the compound inhibits the reaction [Rotenone results in increased expression of TFR1B protein] (PMID 35218269)
- the compound inhibits the reaction [Rotenone results in decreased expression of TG protein] (PMID 35218269)
- the compound inhibits the reaction [Rotenone results in decreased expression of TLN2A protein] (PMID 35218269)
- the compound inhibits the reaction [Rotenone results in decreased expression of TNN protein] (PMID 35218269)
- the compound inhibits the reaction [Rotenone results in decreased expression of TNNC1A protein] (PMID 35218269)
- the compound inhibits the reaction [Rotenone results in decreased expression of TNNI2B.1 protein] (PMID 35218269)
- the compound inhibits the reaction [Rotenone results in decreased expression of TPM4B protein] (PMID 35218269)
- the compound inhibits the reaction [Rotenone results in decreased expression of TPMA protein] (PMID 35218269)
- the compound inhibits the reaction [Rotenone results in decreased expression of TPPP3 protein] (PMID 35218269)
- the compound inhibits the reaction [Rotenone results in decreased expression of TUBA2 protein] (PMID 35218269)
- the compound inhibits the reaction [Rotenone results in increased expression of TUBA4L protein] (PMID 35218269)
- the compound inhibits the reaction [Rotenone results in decreased expression of TUBB5 protein] (PMID 35218269)
- the compound inhibits the reaction [Rotenone results in decreased expression of TXNDC17 protein] (PMID 35218269)
- the compound inhibits the reaction [Rotenone results in increased expression of UCHL1 protein] (PMID 35218269)
- the compound inhibits the reaction [Rotenone results in increased expression of UGT1AB protein] (PMID 35218269)
- the compound inhibits the reaction [Rotenone results in increased expression of UOX protein] (PMID 35218269)
- the compound inhibits the reaction [Rotenone results in decreased expression of UQCRFS1 protein] (PMID 35218269)
- the compound inhibits the reaction [Rotenone results in decreased expression of UQCRH protein] (PMID 35218269)
- the compound inhibits the reaction [Rotenone results in decreased expression of VSNL1A protein] (PMID 35218269)
- the compound inhibits the reaction [Rotenone results in increased expression of VTG3 protein] (PMID 35218269)
- the compound inhibits the reaction [Rotenone results in increased expression of VTG4 protein] (PMID 35218269)
- the compound inhibits the reaction [Rotenone results in increased expression of VTG7 protein] (PMID 35218269)
- the compound inhibits the reaction [Rotenone results in decreased expression of VWA1 protein] (PMID 35218269)
- the compound inhibits the reaction [Rotenone results in decreased expression of WDR7 protein] (PMID 35218269)
- the compound inhibits the reaction [Rotenone results in increased expression of YBX1 protein] (PMID 35218269)
- the compound inhibits the reaction [Rotenone results in increased expression of ZP2.1 protein] (PMID 35218269)
- the compound inhibits the reaction [Rotenone results in increased expression of ZP2L1 protein] (PMID 35218269)
- the compound inhibits the reaction [Rotenone results in increased expression of ZP3.2 protein] (PMID 35218269)
- the compound inhibits the reaction [Rotenone results in increased expression of ZP3B protein] (PMID 35218269)
- the compound inhibits the reaction [Rotenone results in increased expression of ZP3E protein] (PMID 35218269)
- the compound inhibits the reaction [Rotenone results in increased expression of ZPAX1 protein] (PMID 35218269)
- the compound inhibits the reaction [Rotenone results in increased expression of ZPAX4 protein] (PMID 35218269)

Compound: octanoic acid (MeSH C031492)
